# C1b-C1c:*-C6a:C1a+C5a-C1a+C5a
KEGG reaction class RC00097 (atom-type changes at the reaction centre, the different atoms and the matched atoms)

Substrate-product pairs
  Propanoyl-CoA / (S)-Methylmalonyl-CoA
  2-Oxobutanoate / Methyloxaloacetate
  Propanoyl-CoA / Methylmalonyl-CoA

Reactions
  (S)-Methylmalonyl-CoA <=> Propanoyl-CoA + CO2 (R00923)
  ATP + Propanoyl-CoA + HCO3- <=> ADP + Orthophosphate + (S)-Methylmalonyl-CoA (R01859)
  Methyloxaloacetate <=> 2-Oxobutanoate + CO2 (R00995)
  Methylmalonyl-CoA <=> Propanoyl-CoA + CO2 (R05373)
  (S)-Methylmalonyl-CoA + Pyruvate <=> Propanoyl-CoA + Oxaloacetate (R00930)

Pathways
  Valine, leucine and isoleucine degradation (rn00280)
  Glyoxylate and dicarboxylate metabolism (rn00630)
  Propanoate metabolism (rn00640)
  C5-Branched dibasic acid metabolism (rn00660)
  Other carbon fixation pathways (rn00720)
  Metabolic pathways (rn01100)
  Biosynthesis of secondary metabolites (rn01110)
  Microbial metabolism in diverse environments (rn01120)
  Carbon metabolism (rn01200)

Orthologs
  acetyl-CoA/propionyl-CoA carboxylase [EC:6.4.1.2 6.4.1.3] (K01964)
  propionyl-CoA carboxylase alpha subunit [EC:6.4.1.3] (K01965)
  propionyl-CoA carboxylase beta subunit [EC:6.4.1.3 2.1.3.15] (K01966)
  methylmalonyl-CoA carboxyltransferase 5S subunit [EC:2.1.3.1] (K03416)
  acetyl-CoA/propionyl-CoA/long-chain acyl-CoA carboxylase, biotin carboxylase, biotin carboxyl carrier protein [EC:6.4.1.2 6.4.1.3 6.4.1.- 6.3.4.14] (K11263)
  methylmalonyl-CoA decarboxylase [EC:4.1.1.-] (K11264)
  acetyl-CoA/propionyl-CoA carboxylase [EC:6.4.1.2 6.4.1.3 2.1.3.15] (K15036)
  biotin carboxyl carrier protein (K15037)
  propionyl-CoA carboxylase [EC:6.4.1.3 2.1.3.15] (K15052)
  ethylmalonyl-CoA/methylmalonyl-CoA decarboxylase [EC:4.1.1.94 4.1.1.-] (K18426)
  acetyl-CoA/propionyl-CoA carboxylase carboxyl transferase subunit [EC:6.4.1.2 6.4.1.3 2.1.3.15] (K18472)
  acetyl-CoA/propionyl-CoA carboxylase [EC:6.4.1.2 6.4.1.3] (K18603)
  acetyl-CoA/propionyl-CoA carboxylase [EC:6.4.1.2 6.4.1.3 2.1.3.15] (K18604)
  biotin carboxyl carrier protein (K18605)
  acetyl-CoA/propionyl-CoA carboxylase carboxyl transferase subunit [EC:6.4.1.2 6.4.1.3 2.1.3.15] (K19312)
  acetyl-CoA/propionyl-CoA carboxylase, PccX subunit [EC:6.4.1.2 6.4.1.3] (K22568)
  propionyl-CoA/long-chain acyl-CoA carboxylase carboxyl transferase subunit [EC:6.4.1.3 6.4.1.- 2.1.3.15] (K27094)
  acyl-CoA carboxylase epsilon subunit (K27095)
